MetaCyc pathway: 4-hydroxybenzoate biosynthesis IV (plants)

2 reactions in ModelSEED biochemistry, ordered through shared intermediates.

1. rxn25201 | RXN-8871.c | H2O + 4-Coumarate <=> Acetate + p-Hydroxybenzaldehyde | EC 3.5.1.-; dG'0 -0.4 +/- 0.4 kcal/mol (eQuilibrator)
2. rxn00957 | 4-hydroxybenzaldehyde:NAD+ oxidoreductase | H2O + NAD + p-Hydroxybenzaldehyde => NADH + 2 H+ + 4-Hydroxybenzoate | EC 1.2.1.28, 1.2.1.64; dG'0 -8.4 +/- 0.4 kcal/mol (eQuilibrator)

Classes: 4-Hydroxybenzoate Biosynthesis; Aromatic Compound Biosynthesis

Contained in: 4-hydroxybenzoate biosynthesis I (eukaryotes)